Biosynthesis of teichoic acid

Organism: Bacillus subtilis 168
Source: SubtiWiki functional category

Genes and their functions:
- dltA (BSU_38500): biosynthesis of teichoic acid
   product: D-alanyl-D-alanine carrier protein ligase
   EC: 6.1.1.13
   reaction: ATP + D-alanine + holo-dltC => AMP + D-alanyl-dltC + diphosphate (according to UniProt) [PMID 37308592]
   localization: cytoplasm (according to UniProt)
- dltB (BSU_38510): biosynthesis of teichoic acid
   product: D-alanine transfer from dltC to undecaprenol-phosphate
   localization: cytoplasma membrane [PMID 30283133]
- dltC (BSU_38520): biosynthesis of teichoic acid
   product: D-alanine carrier protein
   EC: 6.1.1.13
   reaction: receives D-alanine from dltA [PMID 37308592]
   modification: modified with the 4-phosphopantetheine (Ppant) group at Ser35, by acpS [PMID 30283133], then further modified with a d-alanyl group by dltA, through a thioester bond [PMID 30283133]
   localization: cytoplasm (according to UniProt)
- dltD (BSU_38530): biosynthesis of teichoic acid
   product: D-alanine transfer from undecaprenol-phosphate to the poly(glycerophosphate) chain
   localization: cell membrane (according to UniProt)
- dltE (BSU_38540): biosynthesis of teichoic acid
   product: D-alanine transfer from undecaprenol-phosphate to the poly(glycerophosphate) chain
   localization: cytoplasm (according to UniProt)
- dltX (BSU_38499): D-alanylation of lipoteichoic acid
   product: membrane microprotein
   reaction: interacts with both dltB and dltD and facilitates the interaction between those proteins [PMID 37308592]; involved in D-alanine transfer from dltB to dltD [PMID 37308592]
   localization: cell membrane (according to UniProt)
- ggaA (BSU_35690): biosynthesis of teichoic acid
   modification: phosphorylated on Arg-85 [PMID 22517742]
- ggaB (BSU_35680): biosynthesis of teichoic acid
   localization: cell membrane (according to UniProt)
- gtaB (BSU_35670): biosynthesis of teichoic acid
   product: UTP-glucose-1-phosphate uridylyltransferase
   EC: 2.7.7.9
   reaction: produces UDP-glucose from UTP and glucose-1-phosphate [PMID 33556370]
   modification: phosphorylated on Arg-76 [PMID 22517742]; phosphorylated on ser/ thr/ tyr [PMID 16493705]
- gtcA (BSU_38210): glycosylation of teichoic acids
   product: flippase for teichoic acid glycosylation
   localization: cell membrane (according to UniProt)
- mnaA (BSU_35660): biosynthesis of teichoic acid
   product: UDP-N-acetylglucosamine 2-epimerase
   EC: 5.1.3.14
   reaction: UDP-N-acetyl-α-D-glucosamine => UDP-N-acetyl-α-D-mannosamine (according to UniProt)
   localization: cytoplasm (according to Swiss-Prot)
   essential: yes
- pgcA (BSU_09310): interconversion of glucose 6-phosphate and alpha-glucose 1-phosphate
   product: alpha-phosphoglucomutase
   EC: 5.4.2.2
   reaction: α-D-glucose 1-phosphate => α-D-glucose 6-phosphate (according to UniProt); D-glucosamine 6-phosphate => α-D-glucosamine 1-phosphate (secondary activity, this activity is increased by a G47S mutation) [PMID 31589605]
   modification: phosphorylated on ser/ thr/ tyr [PMID 16493705], [PMID 17726680]
- tagA (BSU_35750): biosynthesis of teichoic acid
   product: UDP-N-acetyl-D-mannosamine transferase
   EC: 2.4.1.187
   reaction: N-acetyl-α-D-glucosaminyl-1-diphospho-di-trans,octa-cis-undecaprenol + UDP-N-acetyl-α-D-mannosamine => H+ + N-acetyl-β-D-mannosaminyl-(1→4)-N-acetyl-α-D-glucosaminyl di-trans,octa-cis-undecaprenyl diphosphate + UDP (according to UniProt)
   localization: secreted (according to Swiss-Prot)
   essential: yes
- tagB (BSU_35760): biosynthesis of teichoic acid
   product: putative CDP-glycerol:glycerol phosphate glycerophosphotransferase
   EC: 2.7.8.-
   reaction: adds a single glycerol phosphate residue to the non-reducing end of the undecaprenol-phosphate-linked N-acetylmannosamine-(1,4)-N-acetylglucosamine-1-phosphate [PMID 17660278]; CDP-glycerol + N-acetyl-β-D-mannosaminyl-(1→4)-N-acetyl-α-D-glucosaminyl di-trans,octa-cis-undecaprenyl diphosphate => 4-O-[(2R)-glycerylphospho]-N-acetyl-β-D-mannosaminyl-(1→4)-N-acetyl-α-D-glucosaminyl di-trans,octa-cis-undecaprenyl diphosphate + CMP + H+ (according to UniProt)
   localization: cell membrane [PMID 17660278]
   essential: yes
- tagC (BSU_35770): biosynthesis of teichoic acid
   localization: cytoplasm (homogenous) [PMID 16479537]
- tagD (BSU_35740): biosynthesis of teichoic acid
   product: glycerol-3-phosphate cytidylyltransferase
   EC: 2.7.7.39
   reaction: CTP + H+ + sn-glycerol 3-phosphate => CDP-glycerol + diphosphate (according to UniProt)
   localization: cytoplasm (according to Swiss-Prot)
   essential: yes
- tagE (BSU_35730): biosynthesis of teichoic acid
   product: UDP-glucose:polyglycerol phosphate glucosyltransferase
   EC: 2.4.1.52
   reaction: transfer of glucose from UDP-glucose to glycerol phosphate in polymeric form [PMID 21558268]; 4-O-{[(2R)-1-glycerylphospho](n)-(2R)-1-glycerylphospho}-N-acetyl-β-D-mannosaminyl-(1→4)-N-acetyl-α-D-glucosaminyl undecaprenyl diphosphate + n UDP-α-D-glucose => 4-O-{[(2R)-2-α-D-glucosyl-1-glycerylphospho](n)-(2R)-1-glycerylphospho}-N-acetyl-β-D-mannosaminyl-(1→4)-N-acetyl-α-D-glucosaminyl undecaprenyl diphosphate + n H+ + n UDP (according to UniProt)
   modification: phosphorylation on Ser-2 [PMID 17218307]
   localization: cytoplasm (according to Swiss-Prot)
- tagF (BSU_35720): biosynthesis of teichoic acid
   product: CDP-glycerol:polyglycerol phosphate glycero-phosphotransferase
   EC: 2.7.8.12
   reaction: 4-O-[(2R)-glycerylphospho]-N-acetyl-β-D-mannosaminyl-(1→4)-N-acetyl-α-D-glucosaminyl di-trans,octa-cis-undecaprenyl diphosphate + n CDP-glycerol => 4-O-{[(2R)-1-glycerylphospho](n)-(2R)-1-glycerylphospho}-N-acetyl-β-D-mannosaminyl-(1→4)-N-acetyl-α-D-glucosaminyl undecaprenyl diphosphate + n CMP + n H+ (according to UniProt)
   localization: membrane associated [PMID 18763711]
   essential: yes
- tagG (BSU_35710): Biosynthesis of teichoic acid
   product: ABC transporter for teichoic acid translocation (permease)
   localization: cell membrane (according to UniProt)
   essential: yes
- tagH (BSU_35700): Biosynthesis of teichoic acid
   product: ABC transporter for teichoic acid translocation (ATP-binding protein)
   EC: 3.6.3.40
   reaction: ATP + H2O + teichoic acid(Side 1) => ADP + phosphate + teichoic acid(Side 2) (according to UniProt)
   localization: membrane associated (via tagG) [PMID 10092453]
   essential: yes
- tagO (BSU_35530): biosynthesis of teichoic acid
   product: undecaprenyl-phosphate-GlcNAc-1-phosphate transferase
   EC: 2.7.8.33
   reaction: di-trans,octa-cis-undecaprenyl phosphate + UDP-N-acetyl-α-D-glucosamine => N-acetyl-α-D-glucosaminyl-1-diphospho-di-trans,octa-cis-undecaprenol + UMP (according to UniProt)
   localization: cell membrane (according to UniProt)
   essential: yes
- yngA (BSU_18170): glycosylation of teichoic acids
   product: flippase for teichoic acid glycosylation
   localization: cell membrane (according to UniProt)

Parent categories: Metabolism > Additional metabolic pathways > Biosynthesis of cell wall components
